References for The Usnic Acid Cation Exchanger (UACE) Family (TC 2.B.72)
============================================================

Rokitskaya, T.I., A.M. Arutyunyan, L.S. Khailova, A.D. Kataeva, A.M. Firsov, E.A. Kotova, and Y.N. Antonenko. (2022). Usnic Acid-Mediated Exchange of Protons for Divalent Metal Cations across Lipid Membranes: Relevance to Mitochondrial Uncoupling. Int J Mol Sci 23:.